Clcnka (MGI:MGI:1329026)
Organism: Mus musculus
Type: Gene Ontology causal activity model

Annotated activities:
- Clcnka acts causally upstream of or within regulation of body fluid levels [mutant phenotype: PMID 11133517]
- Clcnka acts causally upstream of or within renal inner medulla development (results in development of renal medulla) [mutant phenotype: PMID 11423561]
Other statements:
- Clcnka (located in basolateral plasma membrane (part of nephron; part of epithelial cell)) [direct assay: PMID 11423561]